Network: Clasical cadherin to Hippo signaling pathway
KEGG network element N02000, Homo sapiens
Type: Reference

Definition
CDH == CDH -> CTNNB -> CTNNA -> (WWC1+NF2) -> ((MST1/2+SAV1)+(LATS1/2+MOB)) -| (YAP/TAZ+TEAD)

Steps
Step 1: CDH (CDH1, CDH2, CDH3, CDH4, CDH5, CDH6, CDH7, CDH8, CDH9, CDH10, CDH11, CDH12, CDH13, CDH15, CDH16, CDH17, CDH18, CDH19, CDH20, CDH22, CDH23, CDH24, CDH26) forms a complex with CDH.
Step 2: CDH activates CTNNB (CTNNB1).
Step 3: CTNNB activates CTNNA (CTNNA1, CTNNA2, CTNNA3).
Step 4: CTNNA activates (WWC1+NF2).
Step 5: (WWC1+NF2) activates ((MST1/2+SAV1)+(LATS1/2+MOB)) ((STK4, STK3)+SAV1+(LATS1, LATS2)+(MOB1A, MOB1B)).
Step 6: ((MST1/2+SAV1)+(LATS1/2+MOB)) inhibits (YAP/TAZ+TEAD) ((YAP1, WWTR1)+(TEAD1, TEAD2, TEAD3, TEAD4)).

Genes
- CDH1; cadherin 1 (GeneID 999)
- CDH2; cadherin 2 (GeneID 1000)
- CDH3; cadherin 3 (GeneID 1001)
- CDH4; cadherin 4 (GeneID 1002)
- CDH5; cadherin 5 (GeneID 1003)
- CDH6; cadherin 6 (GeneID 1004)
- CDH7; cadherin 7 (GeneID 1005)
- CDH8; cadherin 8 (GeneID 1006)
- CDH9; cadherin 9 (GeneID 1007)
- CDH10; cadherin 10 (GeneID 1008)
- CDH11; cadherin 11 (GeneID 1009)
- CDH12; cadherin 12 (GeneID 1010)
- CDH13; cadherin 13 (GeneID 1012)
- CDH15; cadherin 15 (GeneID 1013)
- CDH16; cadherin 16 (GeneID 1014)
- CDH17; cadherin 17 (GeneID 1015)
- CDH18; cadherin 18 (GeneID 1016)
- CDH19; cadherin 19 (GeneID 28513)
- CDH20; cadherin 20 (GeneID 28316)
- CDH22; cadherin 22 (GeneID 64405)
- CDH23; cadherin related 23 (GeneID 64072)
- CDH24; cadherin 24 (GeneID 64403)
- CDH26; cadherin 26 (GeneID 60437)
- CTNNB1; catenin beta 1 (GeneID 1499)
- CTNNA1; catenin alpha 1 (GeneID 1495)
- CTNNA2; catenin alpha 2 (GeneID 1496)
- CTNNA3; catenin alpha 3 (GeneID 29119)
- WWC1; WW and C2 domain containing 1 (GeneID 23286)
- NF2; NF2, moesin-ezrin-radixin like (MERLIN) tumor suppressor (GeneID 4771)
- STK4; serine/threonine kinase 4 (GeneID 6789)
- STK3; serine/threonine kinase 3 (GeneID 6788)
- SAV1; salvador family WW domain containing protein 1 (GeneID 60485)
- LATS1; large tumor suppressor kinase 1 (GeneID 9113)
- LATS2; large tumor suppressor kinase 2 (GeneID 26524)
- MOB1A; MOB kinase activator 1A (GeneID 55233)
- MOB1B; MOB kinase activator 1B (GeneID 92597)
- YAP1; Yes1 associated transcriptional regulator (GeneID 10413)
- WWTR1; WW domain containing transcription regulator 1 (GeneID 25937)
- TEAD1; TEA domain transcription factor 1 (GeneID 7003)
- TEAD2; TEA domain transcription factor 2 (GeneID 8463)
- TEAD3; TEA domain transcription factor 3 (GeneID 7005)
- TEAD4; TEA domain transcription factor 4 (GeneID 7004)

Network maps
- Cadherin signaling (nt06549)

Pathways
- Hippo signaling pathway (hsa04390)
- Cadherin signaling (hsa04519)

References
- Lin WH et al. Cadherins and catenins in cancer: connecting cancer pathways and tumor microenvironment. Front Cell Dev Biol 11:1137013 (2023) doi:10.3389/fcell.2023.1137013
